Changes in the transcript abundance of genes involved in central metabolic pathways, fatty acid biosynthesis, and the PKS-NRPS pathway
Comparative Transcriptomics Analysis of the Responses of the Filamentous Fungus Glarea lozoyensis to Different Carbon Sources. Ke Zhang, et al. Front Microbiol. 2020;11:190. PMC7040073, F5

Changes in the transcript abundance of genes involved in central metabolic pathways, fatty acid biosynthesis, and the PKS-NRPS pathway. Key enzymes with logFC values are included in the map with their names written out. Red represents up- and blue represents downregulation. KHX, ketohexokinase; PFK, 6-phosphofructokinase; ALDO, fructose-bisphosphate aldolase; GPI, glucose-6-phosphate isomerase; G6PD, glucose-6-phosphate dehydrogenase; PGD, 6-phosphogluconate dehydrogenase; PDH, pyruvate dehydrogenase; CS, citrate synthase; ACL, ATP citrate lyase; ICDH, isocitrate dehydrogenase; SDH, succinate dehydrogenase; MDH, malate dehydrogenase; FAS1, fatty acid synthase; PKS4, polyketide synthase; NRPS4, non-ribosomal peptide-synthetase; FabG, β-ketoacyl-ACP reductase; DH, 3-hydroxyacyl-ACP dehydratase; ER, enoyl reductase; KAS, β-ketoacyl-ACP synthase; SDS, L-serine/L-threonine ammonia-lyase; CTH, cystathionine gamma-lyase; metC, cysteine-S-conjugate beta-lyase; KMO, kynurenine 3-monooxygenase; HAAO, 3-hydroxyanthranilate 3,4-dioxygenase; TDC,L-tryptophan decarboxylase; TAT, tyrosine aminotransferase; hmgA, homogentisate 1,2-dioxygenase.

Automatic matches of the figure's words to Homo sapiens gene names (unchecked): GPI, PGD, FAS, ENO1, ACY1, KMO, HAAO
